MNXR203411: reaction in the MetaNetX namespace

Reaction: glutarate (MNXM1021) + hexanedioyl-CoA (MNXM1104115) = glutaryl-CoA (MNXM1104451) + hexanedioate (MNXM2800)
Mass and charge balanced.
Compounds:
- glutarate (MNXM1021; chebi:30921), C5H6O4, charge -2, SMILES O=C([O-])CCCC(=O)[O-]
- hexanedioyl-CoA (MNXM1104115; chebi:76327), C27H39N7O19P3S, charge -5, SMILES CC(C)(COP(=O)([O-])OP(=O)([O-])OC[C@H]1O[C@@H](N2C=NC3=C2N=CN=C3N)[C@H](O)[C@@H]1OP(=O)([O-])[O-])[C@@H](O)C(=O)NCCC(=O)NCCSC(=O)CCCCC(=O)[O-]
- glutaryl-CoA (MNXM1104451; chebi:57378), C26H37N7O19P3S, charge -5, SMILES CC(C)(COP(=O)([O-])OP(=O)([O-])OC[C@H]1O[C@@H](N2C=NC3=C2N=CN=C3N)[C@H](O)[C@@H]1OP(=O)([O-])[O-])[C@@H](O)C(=O)NCCC(=O)NCCSC(=O)CCCC(=O)[O-]
- hexanedioate (MNXM2800; chebi:17128), C6H8O4, charge -2, SMILES O=C([O-])CCCCC(=O)[O-]

The same reaction in each source database:
- Rhea 81711: hexanedioate + glutaryl-CoA = hexanedioyl-CoA + glutarate
